Organism: Homo sapiens

Receptors in cell-cell communication lists:
1. ADGRA1 (Adhesion G protein-coupled receptor A1): listed by MetaLinksDB; metabolite binding; score 370
2. ADGRA2 (Adhesion G protein-coupled receptor A2): listed by MetaLinksDB; metabolite binding; score 370
3. ADGRA3 (Adhesion G protein-coupled receptor A3): listed by MetaLinksDB; metabolite binding; score 370
4. LGR4 (Leucine-rich repeat-containing G protein-coupled receptor 4): listed by MetaLinksDB; metabolite binding; score 370
5. LGR5 (Leucine-rich repeat-containing G protein-coupled receptor 5): listed by MetaLinksDB; metabolite binding; score 370
6. LGR6 (Leucine-rich repeat-containing G protein-coupled receptor 6): listed by MetaLinksDB; metabolite binding; score 370
7. RXFP1 (Relaxin receptor 1): listed by MetaLinksDB; metabolite binding; score 370
8. RXFP2 (Relaxin receptor 2): listed by MetaLinksDB; metabolite binding; score 370
9. TLR1 (Toll-like receptor 1): listed by MetaLinksDB; metabolite binding; score 586
10. TLR10 (Toll-like receptor 10): listed by MetaLinksDB; metabolite binding; score 586
11. TLR2 (Toll-like receptor 2): listed by MetaLinksDB; metabolite binding; score 586
12. TLR3 (Toll-like receptor 3): listed by MetaLinksDB; metabolite binding; score 586
13. TLR4 (Toll-like receptor 4): listed by MetaLinksDB; metabolite binding; score 586
14. TLR6 (Toll-like receptor 6): listed by MetaLinksDB; metabolite binding; score 586
15. TLR7 (Toll-like receptor 7): listed by MetaLinksDB; metabolite binding; score 586
16. TLR8 (Toll-like receptor 8): listed by MetaLinksDB; metabolite binding; score 586
17. TLR9 (Toll-like receptor 9): listed by MetaLinksDB; metabolite binding; score 586

Ligand: PG(16:0/18:0)